PPIF (peptidylprolyl isomerase F)
Homo sapiens, PhosphoSitePlus regulatory sites

Protein type: Cyclophilin; EC 5.2.1.8; Isomerase; Mitochondrial
UniProt: P30405

Modified sites with a known effect (2):
- S31 phosphorylation: LPAARACsKGSGDPS | function: enzymatic activity, induced | process: apoptosis, inhibited | note: mitochondrial bioenergetics, organelle membrane potential | PMID 25650317
- S191 phosphorylation: IESFGSKsGRTSKKI | domain Pro_isomerase | function: molecular association, regulation | process: apoptosis, induced | protein binding: OSCP1 (induced) | note: Regulates mitochondrial function; regulates mPTP opening and subsequent cell death | PMID 32814770
